Possible Homo sapiens genes, matched automatically to the figure's text: CTHRC1, MPP3, IDE, TMEM14A, SKP1, SUGP2, NDN, RPUSD3, GTF3C2, RPF2, ZNF91, HLTF, ZFP36L2, TMEM209, CRTAP, POTEH, CPN2, ID1, RB1, MSL2, SHE, RPAP1, RALY, AR, PNISR, POLM, ERF, ELAC2, DLD

Caption: Cellular molecules are represented as nodes and the biological relationship between two nodes is represented as a line. The intensity of the node color indicates the degree of up-(red) or down-(green) regulation. Solid lines show direct, dotted lines and indirect actions. Gray lines show actions within one network, purple lines show actions between different networks. The networks of neoambrosin and damsin involved RNA post-transcriptional modification, cellular assembly and organization, cellular function and maintenance, cell cycle, molecular transport, RNA trafficking, DNA replication recombination and repair, cellular growth and proliferation, as well as cell death and survival. In addition, the affected pathways for neoambrosin were NRF2-mediated oxidative stress response, EIF2 signaling, cell cycle control of chromosomal replication and protein ubiquitination pathway, whereas for damsin NRF2-mediated oxidative stress response, EIF2 signaling ephrin receptor signaling, role of JAK2 in hormone-like cytokine signaling, JAK/Stat signaling were the top affected pathways.
Paper: Integration of phytochemicals and phytotherapy into cancer precision medicine. Thomas Efferth, et al. Oncotarget. 2017 Jul 25;8(30):50284-50304. PMC5564849, Figure 5
Pathway figure: Integration of phytochemicals and phytotherapy into cancer precision medicine
